One subsystem of iEcHS_1320, a genome-scale metabolic model of Escherichia coli HS: 41 reactions and 40 genes.

- N2-Acetyl-L-ornithine + H2O → Acetate + Ornithine in the cytosol. Acetylornithine deacetylase (EC 3.5.1.16, 3.5.1.14), encoded by argE [EcHS_A4191]. Rhea 15941, 15942; KEGG R00669; MetaNetX MNXR95377.
- Carbamoyl phosphate + Ornithine ⇌ L-Citrulline + H+ + Phosphate in the cytosol. Ornithine carbamoyltransferase (EC 2.1.3.3), encoded by argF [EcHS_A4510]. Rhea 19514, 19516; KEGG R01398; MetaNetX MNXR102137.
- L-Aspartate + ATP + L-Citrulline → AMP + N(omega)-(L-Arginino)succinate + H+ + Diphosphate in the cytosol. Argininosuccinate synthase (EC 6.3.4.5), encoded by argG [EcHS_A3364]. Rhea 10933, 10935; KEGG R01954; MetaNetX MNXR138060.
- N(omega)-(L-Arginino)succinate ⇌ L-Arginine + Fumarate in the cytosol. Argininosuccinate lyase (EC 4.3.2.1), encoded by argH [EcHS_A4194]. Rhea 24021, 24020; KEGG R01086; MetaNetX MNXR138059.
- L-Arginine + H+ → Agmatine + CO2 in the cytosol. Arginine decarboxylase (EC 4.1.1.19), encoded by adiA [EcHS_A4358]. Rhea 17641, 17642; KEGG R00566; MetaNetX MNXR95940.
- Agmatine + H2O → Putrescine + Urea in the cytosol. Agmatinase (EC 3.5.3.11), encoded by speB [EcHS_A3095]. Rhea 13929, 13931; KEGG R01157; MetaNetX MNXR95554.
- 2-Oxoglutarate + Putrescine → 4-Aminobutanal + L-Glutamate in the cytosol. Putrescine Transaminase (EC 2.6.1.29, 2.6.1.82), encoded by ygjG [EcHS_A3255]. Rhea 23817, 23819; KEGG R01155; MetaNetX MNXR103337.
- 4-Aminobutanal + H2O + NAD+ → 4-Aminobutanoate + 2 H+ + NADH in the cytosol. Aminobutyraldehyde dehydrogenase (EC 1.2.1.19, 1.2.1.3, 1.2.1.-), encoded by ydcW [EcHS_A1528]. Rhea 19108, 19105; KEGG R02549; MetaNetX MNXR95191.
- 4-Aminobutanoate + 2-Oxoglutarate → L-Glutamate + Succinic semialdehyde in the cytosol. 4-aminobutyrate transaminase (EC 2.6.1.19), encoded by gabT2 [EcHS_A2797] or gabT1 [EcHS_A1417]. Rhea 23353, 23352; KEGG R01648; MetaNetX MNXR95186.
- Acetyl-CoA + L-Glutamate → N-Acetyl-L-glutamate + CoA + H+ in the cytosol. N-acetylglutamate synthase (EC 2.3.1.1), encoded by argA [EcHS_A2964]. Rhea 24295, 24292; KEGG R00259; MetaNetX MNXR95259.
- N-Acetyl-L-glutamate + ATP → N-Acetyl-L-glutamyl 5-phosphate + ADP in the cytosol. Acetylglutamate kinase (EC 2.7.2.8), encoded by argB [EcHS_A4193]. Rhea 14632, 14631; KEGG R02649; MetaNetX MNXR95256.
- N-Acetyl-L-glutamate 5-semialdehyde + NADP+ + Phosphate ⇌ N-Acetyl-L-glutamyl 5-phosphate + H+ + NADPH in the cytosol. N-acetyl-g-glutamyl-phosphate reductase (EC 1.2.1.38), encoded by argC [EcHS_A4192]. Rhea 21590, 21591; KEGG R03443; MetaNetX MNXR95530.
- N2-Acetyl-L-ornithine + 2-Oxoglutarate ⇌ N-Acetyl-L-glutamate 5-semialdehyde + L-Glutamate in the cytosol. Acetylornithine transaminase (EC 2.6.1.11), encoded by astC [EcHS_A1831] or argD [EcHS_A3556]. Rhea 18051, 18050; KEGG R02283; MetaNetX MNXR95388.
- N-Acetyl-L-glutamate 5-semialdehyde + H2O → Acetate + L-Glutamate 5-semialdehyde in the cytosol. N-acetylornithine deacetylase, encoded by argE [EcHS_A4191]. Rhea 30505, 30503; MetaNetX MNXR101860.
- L-Glutamate 5-semialdehyde → 1-Pyrroline-5-carboxylate + H2O + H+ in the cytosol. L-glutamate 5-semialdehyde dehydratase (spontaneous), spontaneous (no gene). Rhea 28237, 28234; KEGG R03314; MetaNetX MNXR99897.
- 1-Pyrroline-5-carboxylate + 2 H2O + NAD+ → L-Glutamate + H+ + NADH in the cytosol. 1-pyrroline-5-carboxylate dehydrogenase (EC 1.5.1.12, 1.2.1.88), encoded by putA [EcHS_A1129]. Rhea 16417, 16418; KEGG R00707; MetaNetX MNXR102301.
- ATP + L-Glutamate → ADP + L-Glutamate 5-phosphate in the cytosol. Glutamate 5-kinase (EC 2.7.2.11), encoded by proB [EcHS_A0269]. Rhea 14878, 14880; KEGG R00239; MetaNetX MNXR100277.
- L-Glutamate 5-phosphate + H+ + NADPH → L-Glutamate 5-semialdehyde + NADP+ + Phosphate in the cytosol. Glutamate-5-semialdehyde dehydrogenase (EC 1.2.1.41), encoded by proA [EcHS_A0270]. Rhea 19541, 19543; KEGG R03313; MetaNetX MNXR99896.
- 2-keto-4-methylthiobutyrate + L-Glutamate → 2-Oxoglutarate + L-Methionine in the cytosol. 2-keto-4-methylthiobutyrate transamination (EC 2.6.1.57, 2.6.1.5), encoded by tyrB [EcHS_A4294]. Rhea 25799, 25797; KEGG R07396; MetaNetX MNXR95923.
- 2-Oxoglutarate + N2-Succinyl-L-ornithine → L-Glutamate + N2-Succinyl-L-glutamate 5-semialdehyde in the cytosol. Succinylornithine transaminase (EC 2.6.1.81), encoded by astC [EcHS_A1831]. Rhea 16954, 16953; KEGG R04217; MetaNetX MNXR104477.
- H2O + NAD+ + N2-Succinyl-L-glutamate 5-semialdehyde → 2 H+ + NADH + N2-Succinyl-L-glutamate in the cytosol. Succinylglutamic semialdehyde dehydrogenase (EC 1.2.1.71), encoded by astD [EcHS_A1829]. Rhea 10813, 10812; KEGG R05049; MetaNetX MNXR104368.
- H2O + N2-Succinyl-L-glutamate → L-Glutamate + Succinate in the cytosol. Succinylglutamate desuccinylase (EC 3.5.1.96), encoded by astE [EcHS_A1827]. Rhea 15170, 15172; KEGG R00411; MetaNetX MNXR104362.
- 1-Pyrroline-5-carboxylate + 2 H+ + NADPH → NADP+ + L-Proline in the cytosol. Pyrroline-5-carboxylate reductase (EC 1.5.1.2), encoded by proC [EcHS_A0454]. Rhea 14111, 14112; KEGG R01251; MetaNetX MNXR102302.
- FAD + L-Proline → 1-Pyrroline-5-carboxylate + FADH2 + H+ in the cytosol. Proline dehydrogenase (EC 1.5.-.-, 1.5.99.8), encoded by putA [EcHS_A1129]. Rhea 26124, 26127; KEGG R10507; MetaNetX MNXR103187.
- H+ + NADH + Succinic semialdehyde ⇌ Gamma-hydroxybutyrate + NAD+ in the cytosol. Gamma-hydroxybutyrate dehydrogenase (NADH) (EC 1.1.1.61), encoded by EcHS_A4104. Rhea 23948, 23950; KEGG R01644; MetaNetX MNXR100140.
- H2O + NAD+ + Succinic semialdehyde → 2 H+ + NADH + Succinate in the cytosol. Succinate-semialdehyde dehydrogenase (NAD) (EC 1.2.1.16, 1.2.1.24), encoded by EcHS_A1607. Rhea 13218, 13219; KEGG R00713; MetaNetX MNXR104540.
- H2O + NADP+ + Succinic semialdehyde → 2 H+ + NADPH + Succinate in the cytosol. Succinate-semialdehyde dehydrogenase (NADP) (EC 1.2.1.79, 1.2.1.16), encoded by gabD [EcHS_A2796] or EcHS_A1607. Rhea 13216, 13215; KEGG R00714; MetaNetX MNXR104541.
- S-Adenosylmethioninamine + Putrescine → 5-Methylthioadenosine + H+ + Spermidine in the cytosol. Spermidine synthase (EC 2.5.1.16), encoded by speE [EcHS_A0125]. Rhea 12724, 12721; KEGG R01920; MetaNetX MNXR95860.
- 5-Methylthioadenosine + H2O → 5-Methylthio-D-ribose + Adenine in the cytosol. Methylthioadenosine nucleosidase (EC 3.2.2.9, 3.2.2.16), encoded by mtnN [EcHS_A0163]. Rhea 13620, 13619; KEGG R01401; MetaNetX MNXR101744.
- ATP + Reduced glutathione + Spermidine → ADP + Glutathionylspermidine + H+ + Phosphate in the cytosol. Glutathionylspermidine synthetase (EC 6.3.1.8, 6.3.1.9), encoded by gsp [EcHS_A3168]. Rhea 21272, 21273; KEGG R01917; MetaNetX MNXR100438.
- Glutathionylspermidine + H2O → Reduced glutathione + Spermidine in the cytosol. Glutathionylspermidine amidase (EC 3.5.1.-, 3.5.1.78), encoded by gsp [EcHS_A3168]. Rhea 17175, 17173; KEGG R01918; MetaNetX MNXR100437.
- Acetyl-CoA + Spermidine → N1-Acetylspermidine + CoA + H+ in the cytosol. Spermidine acetyltransferase (EC 2.3.1.57), encoded by speG [EcHS_A1657]. Rhea 28153, 28151; MetaNetX MNXR104491.
- Acetyl-CoA + Spermidine → CoA + H+ + N8-Acetylspermidine in the cytosol. Spermidine acetyltransferase (N8) (EC 2.6.1.29, 2.3.1.57), encoded by speG [EcHS_A1657]. Rhea 28272, 28273; MetaNetX MNXR104492.
- L-Arginine + Succinyl-CoA → CoA + H+ + N2-Succinyl-L-arginine in the cytosol. Arginine succinyltransferase (EC 2.3.1.109), encoded by astA [EcHS_A1830]. Rhea 15185, 15187; KEGG R00832; MetaNetX MNXR96115.
- 2 H2O + 2 H+ + N2-Succinyl-L-arginine → CO2 + 2 Ammonium + N2-Succinyl-L-ornithine in the cytosol. Succinylarginine dihydrolase (EC 3.5.3.23), encoded by astB [EcHS_A1828]. Rhea 19534, 19535; KEGG R04189; MetaNetX MNXR104239.
- H+ + Ornithine → CO2 + Putrescine in the cytosol. Ornithine Decarboxylase (EC 4.1.1.17), encoded by speC [EcHS_A3126]. Rhea 22964, 22967; KEGG R00670; MetaNetX MNXR102209.
- S-Adenosyl-L-methionine + H+ → S-Adenosylmethioninamine + CO2 in the cytosol. Adenosylmethionine decarboxylase (EC 4.1.1.50), encoded by speD [EcHS_A0124]. Rhea 15982, 15983; KEGG R00178; MetaNetX MNXR95455.
- 1,5-Diaminopentane + S-Adenosylmethioninamine → 5-Methylthioadenosine + H+ + N-3-aminopropyl-1,5-diaminopentane in the cytosol. Aminopropylcadaverine synthase (EC 2.5.1.16), encoded by speE [EcHS_A0125]. Rhea 33387, 33389; KEGG R08359; MetaNetX MNXR95867.
- L-Arginine + H+ → Agmatine + CO2 in the periplasm. Arginine decarboxylase (EC 4.1.1.19), encoded by speA [EcHS_A3096]. Rhea 17641, 17642; KEGG R00566; MetaNetX MNXR95940.
- H2O + L-Prolinylglycine → Glycine + L-Proline in the cytosol. Aminopeptidase (pro-gly), encoded by pepA [EcHS_A4516] or pepD [EcHS_A0264] or pepB [EcHS_A2674] or pepN [EcHS_A1041]. Rhea 28802, 28799; MetaNetX MNXR95829.
- 2 ATP + L-Glutamine + H2O + Bicarbonate → 2 ADP + Carbamoyl phosphate + L-Glutamate + 2 H+ + Phosphate in the cytosol. Carbamoyl-phosphate synthase (glutamine-hydrolysing) (EC 6.3.5.5), encoded by carA [EcHS_A0035] and carB [EcHS_A0036]. Rhea 18635, 18633; KEGG R00575; MetaNetX MNXR96485.

Subsystem: Arginine and Proline Metabolism